MNXR160166: Oxygen evolving complex (step 2)

Reaction: PMF [side 1] + PSII reaction center P680 [side 2] + Second oxidation state of the cluster of manganese atoms in the Photosystem II [side 2] = PMF [side 2] + Positive charged reaction centre of the Photosystem II [side 2] + First oxidation state of the cluster of manganese atoms in the Photosystem II [side 2]
Not balanced or not checked. Transport between compartments.
Compounds:
- PMF (MNXM01; mnx:PMF), H, charge 1, SMILES [H+]
- PSII reaction center P680 (MNXM1093508; biggM:p680)
- Second oxidation state of the cluster of manganese atoms in the Photosystem II (MNXM1094105; biggM:s2)
- Positive charged reaction centre of the Photosystem II (MNXM1093510; biggM:p680p)
- First oxidation state of the cluster of manganese atoms in the Photosystem II (MNXM1094104; biggM:s1)

The same reaction in each source database:
- BiGG OECb (Oxygen evolving complex (step 2)): H+ [lysosome] + PSII reaction center P680 [u] + Second oxidation state of the cluster of manganese atoms in the Photosystem II [u] = Positive charged reaction centre of the Photosystem II [u] + First oxidation state of the cluster of manganese atoms in the Photosystem II [u]
